Architecture of the Intraflagellar Transport (IFT)-B Complex. - PMID:26980730 - KRC
Organism: Homo sapiens, Mus musculus
Type: Gene Ontology causal activity model

Activities:
1. protein binding, enabled by Ift38 [physical interaction: PMID 26980730]

2. protein binding, enabled by IFT57 [physical interaction: PMID 26980730]

3. protein binding, enabled by IFT20 [physical interaction: PMID 26980730]

4. protein binding, enabled by IFT80 [physical interaction: PMID 26980730]

5. protein binding, enabled by IFT172 [physical interaction: PMID 26980730]

6. protein binding, enabled by IFT54 [physical interaction: PMID 26980730]

7. protein binding, enabled by IFT74 [physical interaction: PMID 26980730]

8. protein binding, enabled by IFT81 [physical interaction: PMID 26980730]

9. protein binding, enabled by IFT25 [physical interaction: PMID 26980730]

10. protein binding, enabled by IFT27 [physical interaction: PMID 26980730]

11. protein binding, enabled by IFT46 [physical interaction: PMID 26980730]

12. protein binding, enabled by IFT52 [physical interaction: PMID 26980730]

13. protein binding, enabled by IFT88 [physical interaction: PMID 26980730]
Other statements:
- IFT172 (part of intraciliary transport particle A) [direct assay: PMID 26980730]
- IFT20 (part of intraciliary transport particle A) [direct assay: PMID 26980730]
- IFT22 (part of intraciliary transport particle A) [direct assay: PMID 26980730]
- IFT25 (part of intraciliary transport particle A) [direct assay: PMID 26980730]
- IFT27 (part of intraciliary transport particle A) [direct assay: PMID 26980730]
- IFT46 (part of intraciliary transport particle A) [direct assay: PMID 26980730]
- IFT52 (part of intraciliary transport particle A) [direct assay: PMID 26980730]
- IFT54 (part of intraciliary transport particle A) [direct assay: PMID 26980730]
- IFT56 (part of intraciliary transport particle A) [direct assay: PMID 26980730]
- IFT57 (part of intraciliary transport particle A) [direct assay: PMID 26980730]
- IFT70B (part of intraciliary transport particle A) [direct assay: PMID 26980730]
- IFT74 (part of intraciliary transport particle A) [direct assay: PMID 26980730]
- IFT80 (part of intraciliary transport particle A) [direct assay: PMID 26980730]
- IFT81 (part of intraciliary transport particle A) [direct assay: PMID 26980730]
- IFT88 (part of intraciliary transport particle A) [direct assay: PMID 26980730]
- Ift38 (part of intraciliary transport particle A) [direct assay: PMID 26980730]

Gene products: IFT172, IFT20, IFT22, IFT25, IFT27, IFT46, IFT52, IFT54, IFT56, IFT57, IFT70B, IFT74, IFT80, IFT81, IFT88, Ift38